# Cobalamin regulon

Organism: Mycobacterium smegmatis str. MC2 155
Source: RegPrecise 3
Regulator type: RNA regulatory element
Size: 12 genes in 5 operons
Method: comparative genomics reconstruction; positions are relative to the first gene's start codon

Regulated operons:
Operon MSMEG_6090-cbtA-phoE
  Element: CGGAATCTGGTGAGA... at -105 (score 25.1)
  MSMEG_6090: Hypothetical protein
  cbtA (MSMEG_6089): Predicted cobalt transporter CbtA
  phoE (MSMEG_6088): Probable phosphoglycerate mutase
Operon MSMEG_6649
  Element: TAGGAAGCCGGTGTG... at -292 (score 74.2)
  MSMEG_6649: Hypothetical protein
Operon btuF-btuC-btuD
  Element: CGTGCGGTATGACAC... at -177 (score 46.4)
  btuF (MSMEG_6064): Vitamin B12 ABC transporter, B12-binding component
  btuC (MSMEG_6063): Vitamin B12 ABC transporter, permease component
  btuD (MSMEG_6062): Vitamin B12 ABC transporter, ATPase component
Operon metE
  Element: AGTTCCGTGTGCTGT... at -287 (score 75.5)
  metE (MSMEG_6638): 5-methyltetrahydropteroyltriglutamate--homocysteine methyltransferase (EC 2.1.1.14)
Operon btuF2-btuF2-btuC2-btuD2
  Element: CAGGGGAATCCGGTG... at -130 (score 38.5)
  btuF2 (MSMEG_4561): Vitamin B12 ABC transporter, B12-binding component
  btuF2 (MSMEG_4560): Vitamin B12 ABC transporter, B12-binding component
  btuC2 (MSMEG_4559): Vitamin B12 ABC transporter, permease component
  btuD2 (MSMEG_4557): Vitamin B12 ABC transporter, ATPase component

Biological process: Cobalamin biosynthesis
Effector: Adenosylcobalamin
Regulator family: RF00174
Regulog: Cobalamin - Mycobacteriaceae
